Relations of Homo sapiens VEPH1 in Comparative Toxicogenomics Database, through Pathway Commons
Gene-to-gene relations here were derived automatically, often by joining two papers through a shared chemical. They need not mean that one gene acts on the other.

VEPH1 has its expression controlled by NOG [PMID 27188386].
VEPH1 is affected by 17beta-estradiol [PMID 21185374]; 2-palmitoylglycerol [PMID 37199045]; 4,4'-sulfonyldiphenol [PMID 31601247]; Arsenic [PMID 18414638]; Arsenic Trioxide [PMID 26705709]; BKM120 [PMID 36139627]; CGP 52608 [PMID 28238834]; Copper [PMID 20971185]; Dasatinib [PMID 20579391]; FR900359 [PMID 37730182]; N(alpha)-methyl-L-tryptophan [PMID 31054353]; O-methyleugenol [PMID 32234424]; T-2 toxin [PMID 31863870]; acrylamide [PMID 32763439]; aflatoxin B1 [PMID 22100608, 27153756]; belinostat [PMID 27188386]; benzo[a]pyrene [PMID 27901495]; bis(2-ethylhexyl) phthalate [PMID 31163220]; bisphenol A [PMID 30816183, 31601247, 36232920]; cisplatin [PMID 27392435]; cobalt dichloride [PMID 19320972]; copper(II) sulfate [PMID 19549813]; cyclosporin A [PMID 27989131]; dorsomorphin [PMID 27188386]; doxorubicin [PMID 29803840].
VEPH1 is affected by entinostat [PMID 26272509, 27188386]; fulvestrant [PMID 31601247]; mono(2-ethylhexyl) phthalate [PMID 36695872]; nickel atom [PMID 24768652, 25583101]; panobinostat [PMID 26272509, 27188386]; paracetamol [PMID 29067470, 33387578]; rotenone [PMID 29955902]; silicon dioxide [PMID 25895662]; sodium arsenite [PMID 22714537, 25879800]; sotorasib [PMID 36139627]; sunitinib [PMID 31533062]; trametinib [PMID 36139627]; triclosan [PMID 30510588]; valproic acid [PMID 23179753, 27188386, 28001369]; vorinostat [PMID 27188386].
VEPH1 is in a complex with RORA.